MNXR201819: reaction in the MetaNetX namespace

Reaction: reduced [NADPH--hemoprotein reductase] + proatranorin I + O2 = oxidized [NADPH--hemoprotein reductase] + proatranorin IV + H2O
Not balanced or not checked.
Compounds:
- reduced [NADPH--hemoprotein reductase] (MNXM1090405; rheaG:11964)
- proatranorin I (MNXM1377800; chebi:192548), C19H20O7, charge 0, SMILES COC(=O)C1=C(O)C(C)=C(OC(=O)C2=C(O)C(C)=C(O)C=C2C)C=C1C
- O2 (MNXM735438; chebi:15379), O2, charge 0, SMILES O=O
- oxidized [NADPH--hemoprotein reductase] (MNXM1090406; rheaG:11965)
- proatranorin IV (MNXM1377806; chebi:192556), C19H20O8, charge 0, SMILES COC(=O)C1=C(O)C(C)=C(OC(=O)C2=C(O)C(CO)=C(O)C=C2C)C=C1C
- H2O (WATER; mnx:WATER), H2O, charge 0, SMILES [H]O[H]

The same reaction in each source database:
- Rhea 72927: proatranorin I + reduced [NADPH--hemoprotein reductase] + O2 = proatranorin IV + oxidized [NADPH--hemoprotein reductase] + H2O + H(+)
